Caption: Schematic representation of proposed DZNep effects on apoptosis regulation in human CCSCs. PRC2 inhibition increases PTEN expression, which in turn inhibits the PI3K/Akt pro-survival signaling pathway. The final outcome of PRC2 pharmacological inhibition in CCSCs is programmed cell death.
Paper: Pharmacological inhibition of polycomb repressive complex-2 activity induces apoptosis in human colon cancer stem cells. Yannick D. Benoit, et al. Exp Cell Res. ;319(10):10.1016/j.yexcr.2013.04.006. PMC3880229, Figure 4
Pathway figure: Pharmacological inhibition of polycomb repressive complex-2 activity induces apoptosis in human colon cancer stem cells
